Map3k8 (mitogen-activated protein kinase kinase kinase 8)
Mus musculus, PhosphoSitePlus regulatory sites

Protein type: EC 2.7.11.25; KINASE; Kinase, protein; Oncoprotein; Protein kinase, STE; Protein kinase, Ser/Thr (non-receptor)
UniProt: Q07174

Modified sites with a known effect (3):
- T290 phosphorylation: LPKDLRGtEIYMSPE | domain Pkinase | function: intracellular localization; phosphorylation; enzymatic activity, induced | process: transcription, induced; signaling pathway regulation | note: ; induces phosphorylation of IRF3, thus inducing IRF3/IFN-beta signaling | PMID 15778223; 33488582
- S400 phosphorylation: EDQPRCQsLDSALFE | function: activity, induced; molecular association, regulation; phosphorylation | process: signaling pathway regulation | protein binding: ERK2 (induced); 14-3-3 gamma (induced) | note: induces Cot signaling | PMID 17709378; 24912162
- S443 phosphorylation: EVLRRQRsLYIDLGA | function: molecular association, regulation; phosphorylation | process: signaling pathway regulation | protein binding: 14-3-3 zeta (induced); 14-3-3 gamma (induced) | note: induces Cot signaling | PMID 24912162
